MNXR171621: reaction in the MetaNetX namespace

Reaction: quercetin 3-O-beta-D-glucoside-7-O-alpha-L-rhamnoside (MNXM107690) + UDP (MNXM1102128) + H(+) (MNXM1) = UDP-beta-L-rhamnose (MNXM1104675) + quercetin 3-O-beta-D-glucoside (MNXM731494)
Mass and charge balanced.
Compounds:
- quercetin 3-O-beta-D-glucoside-7-O-alpha-L-rhamnoside (MNXM107690; chebi:144436), C27H29O16, charge -1, SMILES C[C@@H]1O[C@@H](OC2=CC3=C(C(=O)C(O[C@@H]4O[C@H](CO)[C@@H](O)[C@H](O)[C@H]4O)=C(C4=CC(O)=C(O)C=C4)O3)C([O-])=C2)[C@H](O)[C@H](O)[C@H]1O
- UDP (MNXM1102128; chebi:58223), C9H11N2O12P2, charge -3, SMILES O=C1C=CN([C@@H]2O[C@H](COP(=O)([O-])OP(=O)([O-])[O-])[C@@H](O)[C@H]2O)C(=O)N1
- H(+) (MNXM1; mnx:PROTON), H, charge 1, SMILES [H+]
- UDP-beta-L-rhamnose (MNXM1104675; chebi:83836), C15H22N2O16P2, charge -2, SMILES C[C@@H]1O[C@H](OP(=O)([O-])OP(=O)([O-])OC[C@H]2O[C@@H](N3C=CC(=O)NC3=O)[C@H](O)[C@@H]2O)[C@H](O)[C@H](O)[C@H]1O
- quercetin 3-O-beta-D-glucoside (MNXM731494; chebi:144437), C21H19O12, charge -1, SMILES O=C1C(O[C@@H]2O[C@H](CO)[C@@H](O)[C@H](O)[C@H]2O)=C(C2=CC(O)=C(O)C=C2)OC2=C1C(O)=CC([O-])=C2

The same reaction in each source database:
- Rhea 61188: quercetin 3-O-beta-D-glucoside + UDP-beta-L-rhamnose = quercetin 3-O-beta-D-glucoside-7-O-alpha-L-rhamnoside + UDP + H(+)
